Reaction: mature tRNA (MNXM3657) + SS-Oligoribonucleotides (MNXM733351) = tRNA-precursors (MNXM722277) + H2O (WATER)
Not balanced or not checked.
Compounds:
- mature tRNA (MNXM3657; metacycM:mature-tRNA)
- SS-Oligoribonucleotides (MNXM733351; seedM:cpd28160), C15H21O22P4*5, charge -4, SMILES [*]OP(=O)([O-])OC[C@H]1O[C@@H]([*])[C@H](O)[C@@H]1OP(=O)([O-])OC[C@H]1O[C@@H]([*])[C@H](O)[C@@H]1OP(=O)([O-])OC[C@H]1O[C@@H]([*])[C@H](O)[C@@H]1OP(=O)([O-])O[*]
- tRNA-precursors (MNXM722277; seedM:cpd28576), C10H14O16P3*4, charge -3, SMILES [*]OP(=O)([O-])OC[C@H]1O[C@@H]([*])[C@H](O)[C@@H]1OP(=O)([O-])OC[C@H]1O[C@@H]([*])[C@H](O)[C@@H]1OP(=O)([O-])O[*]
- H2O (WATER; mnx:WATER), H2O, charge 0, SMILES [H]O[H]

The same reaction in each source database:
- ModelSEED: H2O + tRNA-precursors = SS-Oligoribonucleotides + mature-tRNA

Names: 3 tRNase; 3' tRNase; 3.1.26.11-RXN.c; RNase Z; tRNA 3 endonuclease; tRNase Z; ribonuclease Z
EC numbers: 3.1.26.11 (ribonuclease Z)
Source identifiers: ModelSEED rxn17827
MetaNetX MNXR174266
